Adrenal cortex
Organism: Homo sapiens
Source: UniProt tissue, tissue

Members (23):
2, AIRE, C4A, C4B, CELA2A, CYP3A4, DLK1, FUT9, FZD9, GRPR, IL17RD, ISLR, KCNJ5, MGST3, MRAP, NR5A1, PDE11A, PDZK1, SPPL2B, STAR, THADA, TRERF1, TXNRD2